MNXR121765: RXN-4845.c

Reaction: a reduced two electron carrier + lubimin + O2 = 3-hydroxylubimin + Acceptor + H2O
Not balanced or not checked.
EC numbers: 1.14.-.-; 1.14.99; 1.14.99.-

The same reaction in each source database:
- MetaCyc RXN-4845: lubimin + dioxygen + a reduced two electron carrier => 3-hydroxylubimin + H2O + an oxidized electron carrier
- ModelSEED rxn24018 (RXN-4845.c): O2 + Lubimin + Donor-H2 = H2O + Acceptor + 3-hydroxylubimin
